# ECHID, 1,4-Dihydroxy-2-naphthoyl-CoA synthase (Arabidopsis thaliana)

Lipid-related gene in the LIPID MAPS Proteome Database (LMP009634). Gene ID 842350. UniProt Q8GYN9.

Synonyms: DHNS; ECHID; enoyl-CoA hydratase/isomerase D; F8A5.9; F8A5_9
Alternate names: 1,4-Dihydroxy-2-naphthoyl-CoA synthase
EC Number: 4.1.3.36
Catalytic Activity: 4-(2-carboxyphenyl)-4-oxobutanoyl-CoA = 1,4- dihydroxy-2-naphthoyl-CoA + H(2)O.
Cofactor: Name=bicarbonate; Xref=ChEBI:CHEBI:17544; Evidence={ECO:0000250}; Note=The bicarbonate anion plays the same catalytic role (proton acceptor) as the side-chain carboxylate group of the essential 'Asp-185' found in actinobacteria, archaea, bacteroidetes, and deltaproteobacteria. {ECO:0000250};
Function: Involved in the biosynthesis of phylloquinone (vitamin K1). Converts o-succinylbenzoyl-CoA (OSB-CoA) to 1,4-dihydroxy-2- naphthoyl-CoA (DHNA-CoA) (By similarity). {ECO:0000250}.
Similarity: Belongs to the enoyl-CoA hydratase/isomerase family. MenB subfamily. {ECO:0000305}.
Subcellular Location: Peroxisome {ECO:0000269 PubMed:17951448, ECO:0000269 PubMed:20150517}.
Subunit: Homohexamer. {ECO:0000250}.
KEGG pathways: Biosynthesis of secondary metabolites; Metabolic pathways; Ubiquinone and other terpenoid-quinone biosynthesis
GO function: 1,4-dihydroxy-2-naphthoyl-CoA synthase activity (TAS); isomerase activity (IEA)
GO process: menaquinone biosynthetic process (IEA); phylloquinone biosynthetic process (TAS)
GO component: peroxisome (IDA)
Domains: 1,4-Dihydroxy-2-naphthoyl-CoA synthase; ClpP/crotonase-like domain; Crontonase, C-terminal; Crotonase_core_superfam; Enoyl-CoA hydratase/isomerase, conserved site